Pro-tumorigenic functions of GPNMB
Glycoprotein Non-Metastatic Melanoma Protein B (GPNMB) and Cancer: A Novel Potential Therapeutic Target. Manisha Taya, et al. Steroids. 2018 May;133:102-107. PMC6166407, F1

Potential pro-tumorigenic functions of GPNMB. GPNMB can exert both autocrine and paracrine effects to enhance tumor cell growth and cancer cell metastasis. GPNMB extracellular domain (ECD) is shed most likely in an ADAM10-mediated fashion. Tumor-specific integrin α5β1 interacts with the extracellular RGD domain of GPNMB to drive cancer cell metastasis by triggering the expression and secretion of tumorigenic factors such as MMPs and cytokines, most likely via the FAK/Src pathway, as well as by recruiting immune-suppressive cells (such as macrophages) to the tumor microenvironment. Crosstalk between GPNMB and Receptor Tyrosine Kinase signaling includes (1) GPNMB/NRP-1/VEGF receptor signaling that leads to increased tumor cell proliferation and invasion, (2) EGFR:GPNMB heterodimer complex formation enables interaction with LINK-A (long intergenic non-coding RNA for kinase activation, not shown) activating BRK, leading to HIF1α phosphorylation and stabilization, thereby, upregulation of its tumorigenic target genes. NRP-1, Neuropilin-1; ECD, extracellular domain/ectodomain of GPNMB; ADAM10, A Disintegrin and metalloproteinase protein 10; VEGF, Vascular endothelial growth factor; VEGFR, Vascular endothelial growth factor receptor; BRK, Breast tumor kinase or Protein-tyrosine kinase-6; HIF1α, Hypoxia-inducible factor 1-alpha.

Possible Homo sapiens genes, matched automatically to the figure's text: SRC, ADAM10, EGFR, ECD, GPNMB, NRP1
